Organism: Homo sapiens
Source: CORUM
Cell line: HEK293 cells
Purification: coimmunoprecipitation; two hybrid array
Reference: PMID 12060745

Subunits (2):
- KCNF1 (potassium voltage-gated channel modifier subfamily F member 1): Voltage-gated potassium channel regulatory subunit KCNF1; 2 copies
- KCNH1 (potassium voltage-gated channel subfamily H member 1): Voltage-gated delayed rectifier potassium channel KCNH1; 2 copies

Complex: KCNF1-KCNH1 complex
Functions: voltage-gated potassium channel activity; delayed rectifier potassium channel activity; potassium ion transmembrane transport
